References for The Glycosyl Transferase 2 (GT2) Family (TC 4.D.2)
============================================================

Ardiccioni, C., O.B. Clarke, D. Tomasek, H.A. Issa, D.C. von Alpen, H.L. Pond, S. Banerjee, K.R. Rajashankar, Q. Liu, Z. Guan, C. Li, B. Kloss, R. Bruni, E. Kloppmann, B. Rost, M.C. Manzini, L. Shapiro, and F. Mancia. (2016). Structure of the polyisoprenyl-phosphate glycosyltransferase GtrB and insights into the mechanism of catalysis. Nat Commun 7: 10175.
Breazeale, S.D., A.A. Ribeiro, and C.R. Raetz. (2002). Oxidative decarboxylation of UDP-glucuronic acid in extracts of polymyxin-resistant Escherichia coli. Origin of lipid a species modified with 4-amino-4-deoxy-L-arabinose. J. Biol. Chem. 277: 2886-2896.
Tullius, M.V., C.A. Harmston, C.P. Owens, N. Chim, R.P. Morse, L.M. McMath, A. Iniguez, J.M. Kimmey, M.R. Sawaya, J.P. Whitelegge, M.A. Horwitz, and C.W. Goulding. (2011). Discovery and characterization of a unique mycobacterial heme acquisition system. Proc. Natl. Acad. Sci. USA 108: 5051-5056.
Wang, S.C., P. Davejan, K.J. Hendargo, I. Javadi-Razaz, A. Chou, D.C. Yee, F. Ghazi, K.J.K. Lam, A.M. Conn, A. Madrigal, A. Medrano-Soto, and M.H. Saier, Jr. (2020). Expansion of the Major Facilitator Superfamily (MFS) to include novel transporters as well as transmembrane-acting enzymes. Biochim. Biophys. Acta. Biomembr 1862: 183277.